Sodium-dependent phosphate transport protein 2B (gene SLC34A2, UniProt O95436, HMDBP03242, locus 4p15.2); also called Na(+)-dependent phosphate cotransporter 2B, Na(+)/Pi cotransporter 2B, NaPi-2b, NaPi3b, Sodium-phosphate transport protein 2B, Sodium/phosphate cotransporter 2B, Solute carrier family 34 member 2

Organism: Homo sapiens
Location: Membrane; Multi-pass membrane protein
General function: Involved in sodium-dependent phosphate transmembrane transporter activity
Specific function: May be involved in actively transporting phosphate into cells via Na(+) cotransport. It may be the main phosphate transport protein in the intestinal brush border membrane. May have a role in the synthesis of surfactant in lungs' alveoli.
Domains: Na_Pi_cotrans (PF02690)

Pathways
Mineral absorption (map04978)

Associated metabolites
Calcium; Phosphate

Gene Ontology
Biological process: response to estrogen stimulus; cellular phosphate ion homeostasis; in utero embryonic development; response to fructose stimulus; response to estradiol stimulus; aging
Cellular component: brush border membrane; apical plasma membrane; integral to plasma membrane
Component: membrane; cell part
Function: phosphate transmembrane transporter activity; sodium-dependent phosphate transmembrane transporter activity; inorganic anion transmembrane transporter activity; anion transmembrane transporter activity; ion transmembrane transporter activity; substrate-specific transmembrane transporter activity; transmembrane transporter activity; transporter activity
Molecular function: sodium-dependent phosphate transmembrane transporter activity; phosphate ion binding; sodium ion binding; sodium:phosphate symporter activity
Process: transport; establishment of localization; phosphate transport; ion transport; anion transport; inorganic anion transport

References
PMID 14702039, PMID 15815621, PMID 15489334, PMID 10329428, PMID 10610722, PMID 11171583, PMID 16960801